CA 074 methyl ester
Mus musculus, Comparative Toxicogenomics Database, MeSH C400541

CA 074 methyl ester results in decreased activity of protein:
- Ctsb (PMID 27689324)

Interactions in context:
- CA 074 methyl ester inhibits the reaction [[Lipopolysaccharides co-treated with Silicon Dioxide] results in increased activity of CASP1 protein] (PMID 18604214)
- CA 074 methyl ester inhibits the reaction [Palmitic Acid results in increased cleavage of CASP1 protein] (PMID 27689324)
- CA 074 methyl ester inhibits the reaction [[Lipopolysaccharides co-treated with Silicon Dioxide] results in increased secretion of IL1B protein] (PMID 18604214)
- CA 074 methyl ester inhibits the reaction [Palmitic Acid results in increased expression of IL1B protein] (PMID 27689324)
- CA 074 methyl ester inhibits the reaction [Palmitic Acid results in decreased expression of TJP1 protein] (PMID 27689324)
- CA 074 methyl ester inhibits the reaction [Palmitic Acid results in decreased expression of TJP2 protein] (PMID 27689324)

Effects on cell and tissue processes:
- CA 074 methyl ester inhibits the reaction [[Silicon Dioxide affects ATP metabolic process] which results in decreased abundance of Adenosine Triphosphate], in Pulmonary Alveoli, Macrophages, Cells, Cultured (PMID 34170461)
- CA 074 methyl ester inhibits the reaction [Silicon Dioxide results in increased necrotic cell death], in Pulmonary Alveoli, Macrophages, Cells, Cultured (PMID 34170461)
- CA 074 methyl ester inhibits the reaction [Palmitic Acid results in increased positive regulation of NLRP3 inflammasome complex assembly], in Microvessels, Endothelial Cells, Cells, Cultured (PMID 27689324)
- CA 074 methyl ester inhibits the reaction [Palmitic Acid results in increased positive regulation of vascular permeability], in Microvessels, Endothelial Cells, Cells, Cultured (PMID 27689324)
- CA 074 methyl ester inhibits the reaction [[Silicon Dioxide affects reactive oxygen species metabolic process] which results in increased abundance of Reactive Oxygen Species], in Pulmonary Alveoli, Macrophages, Cell Line (PMID 34170461)
- CA 074 methyl ester inhibits the reaction [Silicon Dioxide affects regulation of mitochondrial membrane potential], in Pulmonary Alveoli, Macrophages, Cells, Cultured, Intracellular Space (PMID 34170461)
